Target: DCAF6
Organism: Homo sapiens
Identifier: Q58WW2
Protein name: DDB1- and CUL4-associated factor 6

Regulation collected from pathway and interaction resources:
- ACVR1 (Activin receptor type-1) acts on DCAF6 [HPRD, PhosphoPoint; PMID 15761153]
- BMPR1B (Bone morphogenetic protein receptor type-1B) acts on DCAF6 [HPRD, PhosphoPoint; PMID 15761153]
- TGFBR1 (TGF-beta receptor type-1) acts on DCAF6 [HPRD, PhosphoPoint; PMID 15761153]
- FOXP3 (Forkhead box protein P3) regulates transcription of DCAF6 [HTRIdb; PMID 20554955]
- Binding partners, no direction known: AR [HPRD, Lit-BM-17; PMID 15784617]; DDB1 [DIP, HINT, Lit-BM-17; PMID 19966799, 28212551, 35271311, 16949367, 16964240]; SUPT5H [HPRD, SPIKE; PMID 16169070, 17145710]

Intercellular roles and location: intracellular